SF3A1 (splicing factor 3a, subunit 1, 120kDa)
Signalling relations curated in SPIKE. Organism: Homo sapiens.

- Member of: SF3A (complex)
- Upstream: ATM regulates (effect not stated) SF3A1 by phosphorylation [Matsuoka 2007, PMID 17525332]
- Interacts with: SF3A3 (IP) [PMID 16189514]; MAP1LC3C [PMID 20562859]; WBP4 [PMID 16055720]; WWOX [PMID 16055720]; IKBKE (Y2H) [PMID 17145710, 17353931]; VHL (Y2H) [PMID 17145710]; VDAC1 (Y2H) [PMID 17145710]; SF3A2 [PMID 17332742]; TNFRSF10D (Y2H) [PMID 17145710, 17353931]; SMAD3 [PMID 15527767]; ILK (Y2H) [PMID 17145710]; ARF6 (Y2H) [PMID 17145710]; PRKAB1 (Y2H) [PMID 17145710, 17353931]; SMYD2 (Y2H) [PMID 17145710, 17353931]; GSK3B (Y2H) [PMID 17145710]; GAS7 [PMID 16055720]; ACTN2 (IP) [PMID 16713569]; ATG12 (Y2H) [PMID 17145710, 17353931]